Organism: Desulfovibrio salexigens DSM 2638
Source: RegPrecise 3
Regulator type: Transcription factor
Size: 5 genes in 1 operons
Method: comparative genomics reconstruction; positions are relative to the first gene's start codon

Regulated operons:
Operon Desal_3528-pflA-Desal_3530-Desal_3531-Desal_3532
  Sites: AAAAAAATATTTTTT at -258 (score 5.4); AACCAAAATTTCTTT at -239 (score 5.6); AAGAAAAATTTCTTT at -219 (score 5.7)
  Desal_3528: Pyruvate formate-lyase (EC 2.3.1.54)
  pflA (Desal_3529): Pyruvate formate-lyase activating enzyme (EC 1.97.1.4)
  Desal_3530: C_GCAxxG_C_C family protein
  Desal_3531: hypothetical protein
  Desal_3532: hypothetical protein

Regulon: DVU2275 regulon
Biological process: Pyruvate metabolism
Regulator family: Fis
Regulator locus tag: Desal_3527
Regulog: DVU2275 - Desulfovibrionales
